IMP biosynthesis via de novo pathway in Brucella ovis (strain ATCC 25840 / 63/290 / NCTC 10512)

Class: Purine metabolism

Sub-pathway: 5-amino-1-(5-phospho-D-ribosyl)imidazole from N(2)-formyl-N(1)-(5-phospho-D-ribosyl)glycinamide
Step 1 of 2: Phosphoribosylformylglycinamidine synthase subunit PurL, gene purL (BOV_0829), UniProt A5VQ15, EC 6.3.5.3
  N(2)-formyl-N(1)-(5-phospho-beta-D-ribosyl)glycinamide + L-glutamine + ATP + H2O = 2-formamido-N(1)-(5-O-phospho-beta-D-ribosyl)acetamidine + L-glutamate + ADP + phosphate + H(+) [RHEA:17129]
  Location: Cytoplasm
  Function: Part of the phosphoribosylformylglycinamidine synthase complex involved in the purines biosynthetic pathway. Catalyzes the ATP-dependent conversion of formylglycinamide ribonucleotide (FGAR) and glutamine to yield formylglycinamidine ribonucleotide (FGAM) and glutamate. The FGAM synthase complex is composed of three subunits. PurQ produces an ammonia molecule by converting glutamine to glutamate. PurL transfers the ammonia molecule to FGAR to form FGAM in an ATP-dependent manner. PurS interacts with PurQ and PurL and is thought to assist in the transfer of the ammonia molecule from PurQ to PurL.
  Evidence for the pathway: by sequence model
Step 2 of 2: Phosphoribosylformylglycinamidine cyclo-ligase, gene purM (BOV_0701), UniProt A5VPP4, EC 6.3.3.1
  2-formamido-N(1)-(5-O-phospho-beta-D-ribosyl)acetamidine + ATP = 5-amino-1-(5-phospho-beta-D-ribosyl)imidazole + ADP + phosphate + H(+) [RHEA:23032]
  Location: Cytoplasm
  Evidence for the pathway: by sequence model

Sub-pathway: 5-amino-1-(5-phospho-D-ribosyl)imidazole-4-carboxamide from 5-amino-1-(5-phospho-D-ribosyl)imidazole-4-carboxylate
Step 1 of 2: Phosphoribosylaminoimidazole-succinocarboxamide synthase, gene purC (BOV_0834), UniProt A5VQ20, EC 6.3.2.6
  5-amino-1-(5-phospho-D-ribosyl)imidazole-4-carboxylate + L-aspartate + ATP = (2S)-2-[5-amino-1-(5-phospho-beta-D-ribosyl)imidazole-4-carboxamido]succinate + ADP + phosphate + 2 H(+) [RHEA:22628]
  Evidence for the pathway: by sequence model

Sub-pathway: 5-formamido-1-(5-phospho-D-ribosyl)imidazole-4-carboxamide from 5-amino-1-(5-phospho-D-ribosyl)imidazole-4-carboxamide (10-formyl THF route)
Step 1 of 1: Bifunctional purine biosynthesis protein PurH, gene purH (BOV_1749), UniProt A5VSF8, EC 2.1.2.3, 3.5.4.10
  (6R)-10-formyltetrahydrofolate + 5-amino-1-(5-phospho-beta-D-ribosyl)imidazole-4-carboxamide = 5-formamido-1-(5-phospho-D-ribosyl)imidazole-4-carboxamide + (6S)-5,6,7,8-tetrahydrofolate [RHEA:22192]
  IMP + H2O = 5-formamido-1-(5-phospho-D-ribosyl)imidazole-4-carboxamide [RHEA:18445]
  Evidence for the pathway: by sequence model

Sub-pathway: IMP from 5-formamido-1-(5-phospho-D-ribosyl)imidazole-4-carboxamide
Step 1 of 1: Bifunctional purine biosynthesis protein PurH, gene purH (BOV_1749), UniProt A5VSF8, EC 2.1.2.3, 3.5.4.10
  (6R)-10-formyltetrahydrofolate + 5-amino-1-(5-phospho-beta-D-ribosyl)imidazole-4-carboxamide = 5-formamido-1-(5-phospho-D-ribosyl)imidazole-4-carboxamide + (6S)-5,6,7,8-tetrahydrofolate [RHEA:22192]
  IMP + H2O = 5-formamido-1-(5-phospho-D-ribosyl)imidazole-4-carboxamide [RHEA:18445]
  Evidence for the pathway: by sequence model
